RHEA:75063: Li(+)(in) + 2 hydrogencarbonate(in) + chloride(out) = Li(+)(out) + 2 hydrogencarbonate(out) + chloride(in)

Left side:
- Li(+) [lithium(1+)] (inside): CHEBI:49713; formula Li, charge 1; SMILES [Li+]
- chloride (outside): CHEBI:17996; formula Cl, charge -1; SMILES [Cl-]
- 2 x hydrogencarbonate (inside): CHEBI:17544; formula CHO3, charge -1; SMILES O=C([O-])O
Right side:
- Li(+) [lithium(1+)] (outside): CHEBI:49713; formula Li, charge 1; SMILES [Li+]
- chloride (inside): CHEBI:17996; formula Cl, charge -1; SMILES [Cl-]
- 2 x hydrogencarbonate (outside): CHEBI:17544; formula CHO3, charge -1; SMILES O=C([O-])O
Reaction SMILES (left to right): [Li+].O=C([O-])O.O=C([O-])O.[Cl-]>>[Li+].O=C([O-])O.O=C([O-])O.[Cl-]
Status: approved, transport across a membrane, chemically balanced.

Enzymes curated in Swiss-Prot (4 proteins, 4 organisms):
- Mus musculus (Mouse): Slc4a9, Anion exchange protein 4 (A0A494BA31; experimental; PMID:27114614)
- Homo sapiens (Human): SLC4A9, Anion exchange protein 4 (Q96Q91; by similarity)
- Oryctolagus cuniculus (Rabbit): SLC4A9, Anion exchange protein 4 (Q9GKY1; by similarity)
- Rattus norvegicus (Rat): Slc4a9, Anion exchange protein 4 (Q8K4V2; by similarity)

Literature: PMID:27114614
